A KEGG ortholog group

Reactions catalysed
- (2-Amino-1-hydroxyethyl)phosphonate + Oxygen <=> Glycine + Orthophosphate (R10722)

Pathways
- Phosphonate and phosphinate metabolism (map00440)
- Metabolic pathways (map01100)

Functional classification
- Enzymes > 1. Oxidoreductases > 1.13  Acting on single donors with incorporation of molecular oxygen (oxygenases) > 1.13.11  With incorporation of two atoms of oxygen > 1.13.11.78  this ortholog

Name of this ortholog: 2-amino-1-hydroxyethylphosphonate dioxygenase (glycine-forming)
KEGG ortholog K21196
Symbol: phnZ
EC: 1.13.11.78

Cross-references
- COG: COG4341

References
- Martinez A et al. Widespread known and novel phosphonate utilization pathways in marine bacteria revealed by functional screening and metagenomic analyses. Environ Microbiol 12:222-38 (2010) doi:10.1111/j.1462-2920.2009.02062.x
